HPV E5 to EGFR-RAS-ERK signaling pathway
KEGG network element N00367, Homo sapiens
Type: Pathogen

## Definition
E5 -| V-ATPase -| EGFR -> GRB2 -> SOS -> RAS -> RAF -> MEK -> ERK

## Steps
1) E5 (Alphapapillomavirus protein E5) inhibits V-ATPase (ATP6V0C).
2) V-ATPase inhibits EGFR.
3) EGFR activates GRB2.
4) GRB2 activates SOS (SOS1, SOS2).
5) SOS activates RAS (HRAS, KRAS, NRAS).
6) RAS activates RAF (ARAF, BRAF, RAF1).
7) RAF activates MEK (MAP2K1, MAP2K2).
8) MEK activates ERK (MAPK1, MAPK3).

## Perturbants
  K21812 (E5)  E5; HPV protein E5

## Genes
  ATP6V0C; ATPase H+ transporting V0 subunit c (GeneID 527)
  EGFR; epidermal growth factor receptor (GeneID 1956)
  GRB2; growth factor receptor bound protein 2 (GeneID 2885)
  SOS1; SOS Ras/Rac guanine nucleotide exchange factor 1 (GeneID 6654)
  SOS2; SOS Ras/Rho guanine nucleotide exchange factor 2 (GeneID 6655)
  HRAS; HRas proto-oncogene, GTPase (GeneID 3265)
  KRAS; KRAS proto-oncogene, GTPase (GeneID 3845)
  NRAS; NRAS proto-oncogene, GTPase (GeneID 4893)
  ARAF; A-Raf proto-oncogene, serine/threonine kinase (GeneID 369)
  BRAF; B-Raf proto-oncogene, serine/threonine kinase (GeneID 673)
  RAF1; Raf-1 proto-oncogene, serine/threonine kinase (GeneID 5894)
  MAP2K1; mitogen-activated protein kinase kinase 1 (GeneID 5604)
  MAP2K2; mitogen-activated protein kinase kinase 2 (GeneID 5605)
  MAPK1; mitogen-activated protein kinase 1 (GeneID 5594)
  MAPK3; mitogen-activated protein kinase 3 (GeneID 5595)

## Network maps
  Human papillomavirus (HPV) (nt06166)

## Pathways
  Human papillomavirus infection (hsa05165)

## Diseases
  Cervical cancer (H00030)

## References
  Moody CA and Laimins LA. Human papillomavirus oncoproteins: pathways to transformation. Nat Rev Cancer 10:550-60 (2010) doi:10.1038/nrc2886
  de Freitas AC et al. hrHPV E5 oncoprotein: immune evasion and related immunotherapies. J Exp Clin Cancer Res 36:71 (2017) doi:10.1186/s13046-017-0541-1
  Sandberg A et al. Tumor proteomics by multivariate analysis on individual pathway data for characterization of vulvar cancer phenotypes. Mol Cell Proteomics 11:M112.016998 (2012) doi:10.1074/mcp.M112.016998
  Venuti A et al. Papillomavirus E5: the smallest oncoprotein with many functions. Mol Cancer 10:140 (2011) doi:10.1186/1476-4598-10-140
